# CBY2
Organism: Homo sapiens
Identifier: Q8NA61
Protein name: Protein chibby homolog 2

Regulation collected from pathway and interaction resources:
Binding partners, no direction known: CBY2 [HPRD, HuRI, IntAct; PMID 16189514, 27107012, 32296183]; CCHCR1 [HuRI, IntAct; PMID 27107012, 32296183]; CEP44 [HPRD, IntAct, SPIKE; PMID 16189514, 25416956, 17145710]; CTNNAL1 [HINT, IntAct; PMID 33961781, 25416956]; DZIP1L [HuRI, IntAct; PMID 27107012, 32296183]; FAM161A [HuRI, IntAct; PMID 27107012, 32296183]; LNX1 [HuRI, IntAct; PMID 27107012, 32296183]; METTL17 [HINT, IntAct; PMID 26871637, 25416956, 29892012]; MLH1 [HINT, HuRI, IntAct; PMID 25910212, 21516116, 25416956, 27107012, 29892012, 31515488, 32296183]; NTAQ1 [HuRI, IntAct; PMID 27107012, 32296183]; POLR1C [HuRI, IntAct; PMID 27107012, 32296183]; SCNM1 [HuRI, IntAct; PMID 27107012, 32296183]; SYCE1 [HuRI, IntAct; PMID 27107012, 32296183]

Intercellular roles and location: intracellular